# Contactin associated protein family
Organism: Homo sapiens
Source: HGNC, mainclass

Members (6):
1. CNTNAP1, CNTNAP2, CNTNAP3, CNTNAP3B, CNTNAP4, CNTNAP5